A KEGG ortholog group

Reactions catalysed
Monacolin J acid + (S)-2-Methylbutanoyl-[acp] <=> Lovastatin acid + Acyl-carrier protein (R11126)

Pathways
Biosynthesis of various other secondary metabolites (map00997)
Metabolic pathways (map01100)
Biosynthesis of secondary metabolites (map01110)

Modules
Lovastatin biosynthesis, malonyl-CoA => lovastatin acid (M00893)

Functional classification
Enzymes > 2. Transferases > 2.3  Acyltransferases > 2.3.1  Transferring groups other than aminoacyl groups > 2.3.1.238  this ortholog

Name of this ortholog: monacolin J acid methylbutanoate transferase
KEGG ortholog K20983
Symbol: LOVD
EC: 2.3.1.238

Cross-references
COG: COG1680

References
Xie X et al. Acyltransferase mediated polyketide release from a fungal megasynthase. J Am Chem Soc 131:8388-9 (2009) doi:10.1021/ja903203g
